Curated chemical-gene interactions, Comparative Toxicogenomics Database
Organism: Mus musculus

Interactions in context:
- the compound inhibits the reaction [eicosapentaenoic acid ethyl ester results in increased expression of LEP mRNA] (PMID 10753628)
- the compound inhibits the reaction [eicosapentaenoic acid ethyl ester results in increased secretion of LEP protein] (PMID 10753628)

Effects on cell and tissue processes:
- the compound results in decreased meiotic cell cycle checkpoint signaling, in Ovarian Follicle, Oocytes (PMID 29458137)
- [the compound inhibits the reaction [EGF protein results in increased positive regulation of meiotic cell cycle process involved in oocyte maturation]] which results in increased meiotic metaphase I, in Ovarian Follicle, Oocytes (PMID 29458137)
- the compound inhibits the reaction [[EGF protein results in increased positive regulation of meiotic cell cycle process involved in oocyte maturation] which results in increased meiotic metaphase II], in Ovarian Follicle, Oocytes (PMID 29458137)
- [the compound inhibits the reaction [EGF protein results in increased positive regulation of meiotic cell cycle process involved in oocyte maturation]] which results in increased meiotic prophase I, in Ovarian Follicle, Oocytes (PMID 29458137)
- [the compound inhibits the reaction [EGF protein results in increased positive regulation of meiotic cell cycle process involved in oocyte maturation]] which results in increased meiotic telophase I, in Ovarian Follicle, Oocytes (PMID 29458137)
- the compound inhibits the reaction [EGF protein results in increased positive regulation of meiotic cell cycle process involved in oocyte maturation], in Ovarian Follicle, Oocytes (PMID 29458137)

Compound: Diazooxonorleucine (MeSH D003980)
